L-Nδ-acetylornithine biosynthesis

Organism: Arabidopsis thaliana
Source: AraCyc PMN 17

Reactions in order:
1. L-glutamate + ATP => γ-L-glutamyl 5-phosphate + ADP (EC 2.7.2.11; GLUTKIN-RXN)
   enzyme: d1-pyrroline-5-carboxylate synthase B, encoded by AT3G55610; evidence: PMID 9351242
2. γ-L-glutamyl 5-phosphate + NADPH + H+ => L-glutamate 5-semialdehyde + phosphate + NADP+ (EC 1.2.1.41; GLUTSEMIALDEHYDROG-RXN)
   enzyme: glutamate-5-semialdehyde dehydrogenase, encoded by P5CS1 (AT2G39800); evidence: PMID 1384052, 7657626, 9351242, 15032841. Note: The mothbean delta1-pyrroline-5-carboxylate synthetase (P5CS) has both gamma-glutamyl kinase and glutamic-gamma-semialdehyde dehydrogenase activities. The two enzymatic domains correspond to the ProB and ProA proteins of Escherichia coli. The gamma-glutamyl kinase activity of the mothbean P5CS is 50% inhibited by 6 mM proline. The E.coli gamma-glutamyl kinase (ProB) is 30 times more sensitive to proline feedback regulation, which showed a 50% inhibition at 0.2 mM proline [PMID 1384052]. A point mutation that changed the residue 129 of the mothbean P5CS from alanine to phenylalanine significantly reduced the proline feedback inhibition [PMID 7657626]. There are two P5CS genes in the Arabidopsis genome. Both genes are induced by drought, salt and ABA. The two genes are however differentially regulated at tissue level. The AtP5CS1 gene is expressed in non-dividing mature tissues, whereas, the AtP5CS2 gene is mainly expressed in dividing tissues [PMID 9351242]. There are two P5CS genes in Medicago. Measurement of transcripts level of the two genes under normal and salt-stressed conditions indicated that P5CS1 is the housekeeping isoform and that P5CS2 is a stress-specific isoform [PMID 15032841].
   enzyme: d1-pyrroline-5-carboxylate synthase B, encoded by AT3G55610; evidence: PMID 9351242
3. an electron-transfer quinone + L-proline [in] => an electron-transfer quinol + H+ [in] + (S)-1-pyrroline-5-carboxylate [in] (EC 1.5.5.2; RXN-14903)
   enzyme: proline dehydrogenase, encoded by AT5G38710; evidence: PMID 20403182. Note: Arabidopsis has two functional genes encoding proline dehydrogenase - POX1 and POX2 [PMID 20403182]. The two proteins have non-redundant, although partially overlapping physiological functions. Proline dehydrogenase 1 appears to be the dominant isoform under most conditions and in most tissues, while proline dehydrogenase 2 is specifically upregulated during salt stress (when POX1 is repressed) [PMID 20403182]. proline dehydrogenase 2 is expressed in the vascular tissue and in the abscission zone of petals, sepals, stamina, pistils and siliques. It is Down-regulated by high succrose and up-regulated by L-proline and drought. When expressed in yeast the protein rescued the Pro metabolism defect of a Δput1 mutant strain [PMID 20403182].
   enzyme: proline dehydrogenase, encoded by AT3G30775; evidence: PMID 8776899. Note: The gene expression was repressed under dehydrated conditions, whereas induced after the plant was rehydrated.
4. H+ + H2O + (S)-1-pyrroline-5-carboxylate <=> L-glutamate 5-semialdehyde (SPONTPRO-RXN; spontaneous)
5. L-glutamate + L-glutamate 5-semialdehyde <=> L-ornithine + 2-oxoglutarate (EC 2.6.1.13; ORNITHINE-GLU-AMINOTRANSFERASE-RXN)
   no enzyme is linked to this step in the database
   follows step 2
6. H2O + L-arginine <=> urea + L-ornithine (EC 3.5.3.1; ARGINASE-RXN)
   enzyme: arginase, encoded by ARGAH2 (AT4G08870); located in chloroplast; evidence: PMID 28716421. Note: Arabidopsis genome has two copies of arginase, ARGAH1 and ARGAH2. Co-transformation of ARGAH1 or ARGAH2 with the Arabidopsis arginine decarboxylase ACD2 was able to complement a yeast putrescine mutant. Further more, agmatinase activity at low substrate concentration was detected in ARGAH2 in an in vitro enzyme assay. Both ARGAH2 and ACD2 were shown to locate in the chloroplast. The two genes were co-expressed under stress conditions such as drought, oxidative stress, wounding, and methyl jasmonate treatments.
   enzyme: arginase, encoded by ARGAH1 (AT4G08900); evidence: PMID 7770544. Note: A Arabidopsis thaliana cDNA clone was recovered by complementation of an arginase deficient yeast mutant. The isolates of the complemented mutant produced urea in the presence of L-arginine, indicating that the ariginase was present. This enzyme catalyzes the conversion of arginine to ornithine and it occurs as a single copy in the Arabidopsis thaliana genome [PMID 7770544].
7. acetyl-CoA + L-ornithine => N5-acetyl-L-ornithine + coenzyme A + H+ (EC 2.3.1; RXN-12667)
   enzyme: ornithine Nδ-acetyltransferase, encoded by AT2G39030; evidence: PMID 21917546. Note: NATA1 is an ornithine Nδ-acetyltransferase based on the phenotype of nata1-1 mutants. They are unable to produce L-Nδ-acetylornithine, however, this activity is returned if NATA1 is over-expressed in the mutant background. Furthermore, expression of NATA1 also leads to the production of L-Nδ-acetylornithine in Nicotiana benthamiana [PMID 21917546]. NATA1 transcripts levels are elevated more than 20-fold 1.5 hours after treatment with the volatile phytohormone methyl jasmonate (MeJA). Within several days after the treatment, NATA1 levels fell to their initial levels. Accumulation of L-Nδ-acetylornithine appears to follow these changes in transcript level [PMID 21917546]. NATA1 transcript levels also increase in response to the phloem-feeding green peach aphid Myzus persicae. L-Nδ-acetylornithine, which can be detected in Arabidopsis phloem exudates, decreases the reproduction of this pest, suggesting that it may serve as a defense compound against this herbivorous insect. However, although increases in NATA1 expression and L-Nδ-acetylornithine levels are triggered by the feeding of two lepidopteran herbivores, Pieris rapae (white cabbage butterfly) and Plutella xylostella (diamondback moth), nata1-1 mutants do not cause altered growth of their caterpillars [PMID 21917546].
   follows step 5

Genes (9): P5CS2, P5CS1, AT5G38710, ERD5, ARGAH2, ARGAH1, NATA1, AT2G39020, DELTA-OAT

Identifier: PWY-6922
Pathway class: L-Ornithine Biosynthesis
References: PMID 21917546

Summary:
Supporting evidence for this pathway in Arabidopsis thaliana col: The expected taxonomic range of the pathway includes Arabidopsis thaliana col, and, enzyme(s) that catalyzes one or more of the key reactions in this pathway were predicted in Arabidopsis thaliana col. Summary from MetaCyc: General Background Plants produce a number of non-standard amino acids that are not incorporated into proteins, including N5-acetyl-L-ornithine [PMID 11354600, 12720365, 21917546]. Although some of these amino acids participate in primary metabolism, others may play a role in plant defense by directly causing harm to the attacking pathogen or herbivore or by making nitrogen less available to it (see refs in [PMID 21917546]). Elevated levels of N5-acetyl-L-ornithine are produced in response to attack by several different insects, as well as the volatile phytohormone methyl jasmonate (MeJA) in Arabidopsis, and this compound can be detected in phloem exudates. N5-acetyl-L-ornithine appears to act as a defense compound against phloem-feeding herbivores in Arabidopsis thaliana where its effects may be both direct and indirect [PMID 21917546]. N5-acetyl-L-ornithine has been detected in a number of different plants, including 25 ecotypes of Arabidopsis thaliana. Within its larger taxonomic family, the Brassicaceae, this compound was also detected in Arabidopsis shokei, Arabidopsis suecica, Capsella rubella and Boechera stricta but it was not found in at least nine other related species that were tested including Brassica oleracea, Camelina sativa, and Thellungiella salsuginea [PMID 21917546]. However, N5-acetyl-L-ornithine has been reported to exist in a number of other non-Brassicaceae plant species including Corydalis ochotensis, Asplenium nidus, Bistorta bistortoides and in the seeds of legumes such as Medicago truncatula, but its presence in other species, including several grasses, remains controversial [PMID 11809451, 21917546]. Outside of plants, N5-acetyl-L-ornithine has been detected in mushrooms and in sea cucumber, but it is unclear how this non-standard amino acid is produced in these organisms. About This Pathway N5-acetyl-L-ornithine can be produced from at least three different amino acids, namely, proline, arginine, and glutamate, based on radiotracer studies. It is likely that these are first transformed into the non-standard amino acid L-ornithine before they are acetylated by NATA1 [PMID 21917546]. Up-regulation of the flux through this pathway in Arabidopsis thaliana appears to be regulated, at least in part, through changes in NATA1 transcript levels since stimuli such as MeJA and insect herbivory appear to cause increased levels of NATA1 expression followed by increased levels of N5-acetyl-L-ornithine. There is evidence that N5-acetyl-L-ornithine must also be broken down in Arabidopsis, but the catabolic pathway has not been uncovered to date [PMID 21917546].
